acetyl-CoA:propanoate CoA-transferase
KEGG reaction R00928

[Equation]
Acetyl-CoA + Propanoate <=> Acetate + Propanoyl-CoA

[Compounds]
  Acetyl-CoA (C00024, C23H38N7O17P3S)
  Acetate (C00033, C2H4O2)
  Propanoyl-CoA (C00100, C24H40N7O17P3S)
  Propanoate (C00163, C3H6O2)

[Substrate-product pairs]
  Acetyl-CoA / Acetate (RC00012)
  Propanoyl-CoA / Propanoate (RC00014)

[Pathways]
  Pyruvate metabolism (map00620)
  Propanoate metabolism (map00640)
  Metabolic pathways (map01100)

[Enzymes]
  propionate CoA-transferase (EC 2.8.3.1)

[Orthologs]
  propionate CoA-transferase (pct, K01026)

[Cross-references]
  RHEA: 23523
